TNF-alpha signaling pathway
Bos taurus pathway, WikiPathways WP1047
This pathway was inferred from Homo sapiens pathway WP231 with a 97.0% conversion rate.
Classified as: tumor necrosis factor mediated signaling pathway

Tumor necrosis factor alpha (TNFα) is a proinflammatory cytokine involved in various biological processes including regulation of cell proliferation, differentiation, apoptosis and immune response. TNFα is mainly produced by macrophages, also by other tissues including lymphoid cells, mast cells, endothelial cells, fibroblasts and neuronal tissues. TNF was identified as a soluble cytokine produced upon the activation by the immune system and able to exert cytotoxicity on tumor cell lines and cause tumor necrosis in animal models. TNF is primarily produced as a type II transmembrane protein arranged as stable homotrimers. The members of TNFα family exert their cellular effect through two distinct surface receptors of the TNF receptor family, TNFRSF1A (TNF-R1) and TNFRSF1B (TNF-R2). TNF-R1 is ubiquitously expressed, whereas TNF-R2 is found typically on cells of the immune system and is highly regulated. TNF-R1 and TNF-R2 binds membrane-integrated TNF (memTNF) as well as soluble TNF (sTNF) TNF-R1 contains a protein-protein interaction domain, called death domain (DD). This domain interacts with other DD-containing proteins and couples the death receptors to caspase activation and apoptosis. TNF-R2 induces gene expression by a TRAF-2 dependent signaling mechanism and also crosstalk's with TNF-R1. The pleiotropic biological effects of TNF can be attributed to its ability to simultaneously activate multiple signaling pathways in cells. Binding of TNFα to TNF-R1 on the cell surface triggers trimerization of the receptor and exposes intracellular domain of TNF-R1 following the release of an inhibitory protein. This intracellular domain recruits a death-domain containing adaptor protein, TRADD by homophilic interactions. TRADD, which acts as a scaffold protein, recruits TRAF2 and RIPK1 to form a complex , referred to as complex 1.  Complex 1 is believed to be important in NF-κB activation and JNK activation. Complex 1 eventually dissociates from the receptor and integrates FADD and procaspase8 to form a complex referred to as the complex 2. In some cases, FADD/CASP8 association depends on high molecular weight complexes containing unubiquitinated RIPK1 as scaffold. Activated CASP8 induces CASP3 activity and execution of apoptosis. CASP8 activates apoptotic signal through another mechanism involving BID cleavage to truncated BID (tBID). tBID translocates to the mitochondria, increasing its outer membrane permeability. This results in cytochrome C release and activation of other caspases ultimately leading to apoptosis. Reactive oxygen species (ROS) have been found to increase during or after complex 1 and 2 formation to mediate or potentiate apoptosis upon TNF stimulation. TRAF-2 in complex 1 also activates the MAP kinase cascade, that leads to the activation of JNK, which on prolonged activation is believed to mediate both apoptosis and necrotic cell death.  On complex 1 formation, NF-κB regulated anti-apoptotic gene products efficiently block initiation of apoptosis by complex 2. There is evidence of an early attempt to signal for apoptosis, which precedes the activation of NF-κB. The intracellular part of TNF-R1 binds to NSMAF which in turn mediates SMPD2-dependant ceramide production from cell membrane. Ceramide induces membrane permeabilization and apoptosis. This is observed before TNF-R1 internalization and NF-κB activation. This process is repressed on TNF-R1 internalization. This signal however is enough to initiate apoptosis in some cells. Another form of cell death, necrosis, is also mediated through TNF stimulation. On TNF stimulation, deubiquitinated RIPK1 dissociates from complex 1 and recruits RIPK3, FADD and CASP8. RIPK3 is autophosphorylated and phosphorylates RIPK1. Taken together, it has been speculated that RIP1 and RIP3 increase carbohydrate and glutamine metabolism of the cell, leading to increased ROS production and eventual necrosis. Recruitment of CASP8, activation of FADD/RIP1 and apoptosis induction, is blunted when RIPK1 becomes ubiquitinated. IKBKG binds to ubiquitinated RIPK1 to induce the activation of NF-κB, which exerts antiapoptotic effects. Cellular inhibitor of apoptosis, BIRC2 and BIRC3 has E3-ubiquitin ligase activity and functionally interact with TRAF2 and RIPK1  to induce polyubiquitination of RIPK1 upon TNF stimulation. Loss of these inhibitors attenuates TNF-induced NF-κB activation. The adaptor proteins TAB2 and TAB3 bind preferentially to Lys-63 polyubiquitinated RIPK1. This facilitates dimerization of MAP3K7, promoting its phosphorylation and activation. The IKK complex, consisting of CHUK, IKBKB and IKBKG, is recruited to RIP1 through binding of IKBKG to the ubiquitin chain of RIP1. Activated TAK1 directly phosphorylates IKBKB within the activation loop, leading to activation of the IKK complex and NF-κB. Certain regulatory proteins have been known to intercept NF-κB activation at the level of ubiquitinated RIP1. TNFAIP3, an NF-κB inhibitory protein, removes Lys-63 polyubiquitin chain and promotes Lys-48 linked ubiquitination of RIPK1 leading to its degradation and NF-κB signal termination. IKBKG stabilizes the bound polyubiquitinated RIPK1 by inhibiting its degradation, most probably by impairing its interaction with TNFAIP3. OTUD7B is recruited to the activated TNF-R1 and promotes RIP1 deubiquitination, thereby attenuating NF-κB activation. At internalized TNF-receptosomes, RIPK1 is ubiquitinated by endocytic vesicle associated RFFL, inducing RIPK1 degradation, which terminates NF-κB activation. When successful, TNF-induced NF-κB activation induces transcription and expression of genes encoding proinflammatory IL-6, anti-apoptotic factors BIRC2, BIRC3 and BCL-2 homologue BCL2L1. This causes the cell to remain inert to apoptotic stimuli.

Please access this pathway at NetSlim database.

Interactions:
- TNFRSF1B -> TRAF2
- TRAF2 -> ROS (dashed line)
- TRAF2 -> RIPK1 {P} (Stimulation of TNF receptor 1 with TNF alpha induces the interaction of RIP with TRAF2 via its amino-terminal kinase domain and its central intermediate domain in 293 cells.; Stimulation with TNF alpha also induces the ubiquitination of RIP at Lys-377 by TRAF2 in FLS and HEK293 cells.)
- TRAF2 -> MAP4K2
- TRAF2 -> TBK1 + BIRC2
- TRAF2 -> MAP3K7 {P} (Stimulation with TNF-alpha induces the interaction of TAK1 with TRAF2 in HeLa cells.)
- RFK -> CYBA
- RFK -> NOX1 (dashed line; RFK mediated activation of NOX1 interacts with NOXO1, TRADD, RIP1 and RAC1 and results in the production of ROS in 293 cells and mouse embryonic fibroblasts.)
- NSMAF -> SMPD2 (dashed line)
- SMPD2 -> Ceramide (dashed line)
- Ceramide -> KSR1 (dashed line)
- KSR1 -> RAF1 (Stimulation of TNF-R1 with TNF-alpha induces the interaction and phosphorylation of RAF1 at Thr-268 and Thr-269 (NP_002871.1) by CAP-kinase in HL-60 cells.)
- RAF1 -> MAP2K6 (dashed line)
- TRADD -> TRAF2
- TRADD -> RIPK1 {P} (Stimulation of TNF alpha results in the recruitment of RIP to the death domain of TNF-R1-bound TRADD via its carboxy-terminal death domain in HeLa S3 cells.)
- RIPK1 {P} -> MAP3K1
- RIPK1 {P} -> MAP2K3 (dashed line)
- RIPK1 {P} -> MAP3K3 + IKBKG {Ub}
- MAP3K1 -> IKBKB (dashed line)
- IKBKB -> CDC37 (Stimulation with TNF-alpha induces the interaction of CDC37 with IKK complex in HeLa and HEK293 cells.)
- IKBKB -> HSP90AA1
- IKBKB -> BIKBA (NFKBIA) {P, PC, Ub} (Stimulation with TNF alpha induces the phosphorylation of NFKBIB at ser-19 and ser-23 by IKK beta in HEK293 cells.)
- MAP2K3 -> MAPK3 {P} (dashed line)
- MAP3K3 -> IKBKB (Stimulation with TNF-alpha induces the phosphorylation of IKK-2 at ser-177 and ser-181 by MEKK3 in mouse embryonic fibroblasts.)
- OTUD7B -> RIPK1 {P} (Recruited CEZANNE to TNF_R1 in response to TNF-alpha promotes deubiquitination of RIP and thereby attenuate NF-kappaB activation.)
- RIPK1 -> RIPK1
- RIPK3 -> RIPK1 (Stimulation with TNF-alpha induces the phosphorylation of RIP1 by RIP3 in mouse embryonic fibroblasts and 293T cells.)
- RIPK3 -> GLUL + PYGL
- RIPK3 -> Ca2+ (dashed line; Calcium controls activation of PLA2 which induce a series of events leading to necrotic cell death.)
- RIPK3 -> Necrosis (dashed line)
- GLUL -> ROS (dashed line; Stimulation with TNF alpha enhances the activation of GLULwhich mediated ROS production and necrosis.)
- ROS -> Necrosis (dashed line)
- Ca2+ -> PLA2 (dashed line)
- PLA2 -> Arachidonic acid (dashed line)
- Arachidonic acid -> Hydroperoxides (dashed line)
- Hydroperoxides -> Necrosis (dashed line)
- CASP8 -> BID2
- CASP8 -> MAP3K14 {P} + Procaspase 3/7
- BID2 -> BAX [mitochondria] (Stimulation of TNF-R1 with TNF-alpha induces the interaction of BH1 domain of BAX with BH-3 domain of BID.)
- MAP3K14 {P} -> CHUK {P}
- CHUK {P} -> BIKBA (NFKBIA) {P, PC, Ub}
- CHUK {P} -> NFKB1
- CHUK {P} -> PTPRCAP {P} (Stimulation with TNF alpha induces the phosphorylation of RELA at ser-536 by CHUK in HeLa cells.)
- MT -> DIABLO (dashed line)
- MT -> CY
- DIABLO -> RIPK1 (dashed line)
- DIABLO -> BIRC3 (Bir3 domain of Smac-mimetic interacts with cIAP and induces cIAPs autoubiquitination and degradation leading to the release of RIPK1 from the activated TNF receptor complex to form a caspase-8-activating complex consisting of RIPK1, FADD, and caspase-8.)
- BIRC3 -> TRAF2 (Stimulation of TNF-R2 with TNF alpha induces the ubiquitination of TRAF2 by cIAP1. The RING-domain-dependent ubiquitin protein ligase activity of cIAP1 is essential for the ubiquitination of TRAF2.)
- CY -> MT [mitochondria]
- CY -> NU
- MAP4K2 -> MAP3K1 (Stimulation of TNF-R1 with TNF alpha induces the interaction of COOH-terminal 141 amino acids and PEST3 motif of GCK with amino terminal regulatory domain of MEKK1 in 293 and RAMOS cells.)
- TBK1 -> TANK (Stimulation of TNF-R1 with TNF-alpha induces the interaction of TANK with TBK1 in HEK293 cells.)
- MAP3K7 {P} -> MAP3K14 {P}
- (GRB2, SOS1) -> (KRAS, HRAS, NRAS) (dashed line)
- (KRAS, HRAS, NRAS) -> RAF1 (dashed line)
- FLIP (CFLAR) -| FADD (Stimulation of TNF-R1 with TNF-alpha induces the interaction of Casper with FADD.)
- vesicle is linked to Ligand
- TXN -> MAP3K5
- MAP3K5 -> MAP3K5
- MAP3K5 -> TRAF2 (Stimulation of TNF-R1 with TNF-alpha induces the interaction of amino- and carboxy-termini of ASK1 with TRAFdomains of TRAF2 in 293 cells.)
- MAP3K5 -> MAP2K7 (dashed line)
- MAP3K5 -> MAP2K4 (dashed line)
- MAP2K7 -> MAPK8 {P}
- MAP2K4 -> MAPK8 {P} (Stimulation of TNF-R1 with TNF alpha induces the phosphorylation of JNK by MKK7 and MKK4 at Thr-183 and Tyr-185 in mouse embryonic fibroblasts.)
- RFFL -> RIPK1 {P}
- Pro-CASP8 -> CASP8 (dashed line)
- TRAF1 -> TNFAIP3
- TNFAIP3 -> IKBKG {Ub} (Stimulation of TNF-R1 with TNF-alpha induces the interaction of A20 with NEMO in HEK293T cells.)
- PYGL -> ROS (dashed line; Stimulation with TNF alpha enhances the activation of PYGL which mediated ROS production and necrosis.)
- BAD [mitochondria] -| BCL2L1 (BCL-XL prevents the binding of truncated BID to BAX. This is prevented by BAD. BAD can displace tBID from BCL-XL.)
- Cytochrome C [mitochondria] -> Cytochrome C (dashed line; Stimulation with TNF-alpha induces the translocation of cytochrome C from mitochondria to cytoplasm.)
- Cytochrome C -> APAF1 (In presence of a apoptotic signal, the mitochondrial translocated cytochrome C interacts with WD-40 domains of APAF1.)
- APAF1 -> CASP9
- CASP9 -> Procaspase 3/7
- Procaspase 3/7 -> CASP3 (dashed line)
- DIABLO [mitochondria] is linked to MT
- MAPK9 {P} -> MAPK8 (dashed line)
- PLK1 -> IKBKG {Ub}
- AKT1 {P} -> CHUK {P}
- PPP2CA -> PTPRCAP {P}
- CUL1 -> BIKBA (NFKBIA) {P, PC, Ub} (Stimulation of TNF alpha induces the complex formation of SKP1, BTRC, FBXW11, Cullin-1 with NFKBIA. This complex ubiquitinates phosphorylated I kappa B alpha in HeLa-S3 cells.)
- BTRC -> NFKBIB (Stimulation of TNF-R1 with TNF-alpha induces the interaction of NFKBIA with BTRC in HeLa and HEK293 cells.)
- MAP3K8 -> PTPRCAP {P} + REL
- NFKBIE -> PTPRCAP {P}
- PRKCZ -> PTPRCAP {P} (with CSNK2A1; Stimulation of TNF-R1 with TNF-alpha induces the interaction and phosphorylation of RELA by PKC delta at Ser-311 in mouse embryo fibroblasts and AKI cells.)
- REL -> REL (dashed line; Stimulation with TNF alphai nduces the translocation of REL and RELA from cytoplasm to nucleus in 293 cells, COLO205 cells and intestinal microvascular endothelial cells (HIMEC), Human alveolar epitheliacells (HIMEC), Human alveolar epithelial A549 cells, RASFs, HUVECs and bovine endothelial cells as well as mouse embryonic fibroblasts.)
- REL drives transcription or translation of IL6 RNA
- NFKB2 -> NFKB1 (dashed line; Stimulation with TNF alpha induces the translocaton of NFKBs from cytoplasm to nucleus.)
- MAPK9 -> JUN {P} (dashed line)
- JUN {P} drives transcription or translation of CCL2 RNA
- JUN {P} drives transcription or translation of SELE RNA
- CREBBP {P} -> REL (Stimulation of TNF-R1 with TNF-alpha induces the interaction of phosphorylated RELA with CREBBP in HEK 293, COLO205, HCT116 and mouse embryonic fibroblast cells.)
- REL drives transcription or translation of BCL2L1 RNA
- NFKB2 drives transcription or translation of BIRC2 RNA
- NFKB2 drives transcription or translation of BIRC3 RNA

Genes and proteins (92): MAP2K6, MAP3K5, NFKB2, REL, NFKBIB, KRAS, CASP9, MAP2K7, BAX, PYGL, BIRC3, CREBBP, CDC37, RFFL, NFKBIA, CYBA, TAB1, GLUL, MAP3K8, TRADD, APAF1, HRAS, NOXO1, GRB2, MAPK9, TAB2, SMPD2, DIABLO, NOX1, CASP8, SELE, RAF1, IKBKG, RIPK3, TBK1, CUL1, HSP90AA1, MADD, CFLAR, FBXW11, PTPRCAP, NFKBIE, AKT1, TNFRSF1A, BID, CSNK2A1, TANK, KSR2, IL6, PRKCZ, TNFRSF1B, BCL2L1, PLK1, MAP3K14, TNF, TXN, CCL2, MAPK1, MAP4K2, CHUK, KSR1, MAP2K4, RAC1, BIRC2, RIPK1, OTUD7B, MAPK8, NRAS, TAB3, BTRC, MAP2K3, TNFAIP3, SOS1, TRAF1, FADD, TRAF2, CASP7, CASP3, PSMD2, IKBKB, JUN, MAP3K3, PPP2CA, MAPK3, RFK, NFKB1, BAD, MAP3K7, TRAP1, NSMAF, MAP3K1, SKP1

Diagram labels: TNF alpha Signaling Pathway; LEGEND; mRNA; Protein; Enzyme complex; Protein-protein interaction; Protein-protein dissociation; Leads to through unknown mechanism; Positive regulation of gene expression; Negative regulation of gene expression; Auto catalysis; Acetylation; Deacetylation; Phosphorylation; Dephosphorylation; Sumoylation; Desumoylation; Ubiquitination; Deubiquitination; Methylation; Demethylation; Palmitoylation; Proteolytic cleavage; Transport; Induced catalysis; Induced activation; Small molecule; Molecule; Translocation; Plasma membrane; Cytoplasm; Extracellular; Endosome; Endoplasmic reticulum; Golgi apparatus; Mitochondrion; Nucleus; Apoptosis; Label
Notes on components:
- NOXO1: SH3 domain of NOXO1 interacts with TRADD in mouse embryonic fibroblasts and 293 cells.